MNXR130774: alcohol dehydrogenase (NADP(+))

Reaction: p-Nitrosocyclohexa-2,5-dien-1-one (MNXM168810) + NADPH (MNXM738702) = p-Nitrosophenol (MNXM168811) + NADP(+) (MNXM5)
Not balanced or not checked.
Compounds:
- p-Nitrosocyclohexa-2,5-dien-1-one (MNXM168810; sabiorkM:26962)
- NADPH (MNXM738702; chebi:57783), C21H26N7O17P3, charge -4, SMILES NC(=O)C1=CN([C@@H]2O[C@H](COP(=O)([O-])OP(=O)([O-])OC[C@H]3O[C@@H](N4C=NC5=C4N=CN=C5N)[C@H](OP(=O)([O-])[O-])[C@@H]3O)[C@@H](O)[C@H]2O)C=CC1
- p-Nitrosophenol (MNXM168811; sabiorkM:26963), C6H5NO2, charge 0, SMILES O=NC1=CC=C(O)C=C1
- NADP(+) (MNXM5; chebi:58349), C21H25N7O17P3, charge -3, SMILES NC(=O)C1=CC=C[N+]([C@@H]2O[C@H](COP(=O)([O-])OP(=O)([O-])OC[C@H]3O[C@@H](N4C=NC5=C4N=CN=C5N)[C@H](OP(=O)([O-])[O-])[C@@H]3O)[C@@H](O)[C@H]2O)=C1
EC numbers: 1.1.1.2 (alcohol dehydrogenase (NADP(+)))

The same reaction in each source database:
- SABIO-RK 11763: NADP+ + p-Nitrosophenol = H+ + NADPH + p-Nitrosocyclohexa-2,5-dien-1-one
